APOBEC3F: innate immunity interactions
Curated in InnateDB. Organism: Homo sapiens.

APOBEC3F interacts with IRF4 (transcriptional regulation; APOBEC3F dna). chromatin immunoprecipitation assay, T cell, T-lymphoblastic leukemia cell line, PMID 21078663
APOBEC3F interacts with NFATC2 (physical association; APOBEC3F dna). chromatin immunoprecipitation assay, T cell, T-lymphoblastic leukemia cell line, PMID 21078663
BMI1 interacts with APOBEC3F (physical association). coimmunoprecipitation, epithelial cell, prostate gland, PMID 24457600; affinity chromatography technology, PMID 24457600
NFATC1 interacts with APOBEC3F (physical association; APOBEC3F dna). chromatin immunoprecipitation assay, T cell, T-lymphoblastic leukemia cell line, PMID 21078663